EC 1.14.13.215: protoasukamycin 4-monooxygenase

Reaction catalysed:
- protoasukamycin + NADH + O2 + H(+) = 4-hydroxyprotoasukamycin + NAD(+) + H2O
Comments:
- The enzyme, characterized from the bacterium Streptomyces nodosus subsp. asukaensis, is involved in the biosynthesis of the antibiotic asukamycin.
Class: Oxidoreductases (EC 1.-.-.-) > Acting on paired donors, with incorporation or reduction of molecular oxygen. The oxygen incorporated need not be derived from O2 (EC 1.14.-.-) > With NADH or NADPH as one donor, and incorporation of one atom of oxygen (EC 1.14.13.-)
Rhea reactions: protoasukamycin + NADH + O2 + H(+) = 4-hydroxyprotoasukamycin + NAD(+) + H2O (RHEA:49044)
Cofactors recorded on its proteins: FMN (1), FAD (1), riboflavin (1)
Pathways recorded on its proteins:
- Antibiotic biosynthesis (1)

Swiss-Prot proteins (1 in 1 organisms):
- Streptomyces nodosus subsp. asukaensis: asuE1 (D7P5V0)
